Pathway figure: Reactive astrocytes are a key component to neuroinflammation in AD
Paper: Reactive astrocytes: The nexus of pathological and clinical hallmarks of Alzheimer’s disease. Brittani R. Price, et al. Ageing Res Rev. ;68:101335-101335. PMC8168445, F1
Candidate Homo sapiens genes, from OCR of the figure and alias matching: EBP, STAT3, FOXO3, PDK1
Candidate Mus musculus genes, from OCR of the figure and alias matching: ap, Apk, Ebp, Stat3, Foxo3, Pdk1

Caption: A) Cartoon showing astrocytes and microglia surrounding a parenchymal amyloid deposit. Both cell types respond to amyloid (and other extracellular factors) with morphologic and biochemical changes including the release of numerous cytokines, chemokines, and other inflammatory factors which can maintain and/or propagate glial reactivity. Neuroinflammatory processes resulting from chronic glial activation can have many deleterious (and sometimes beneficial) effects on neurons. B) Inflammatory factors trigger astrocyte reactivity through a number of transcriptional pathways involving NFκB, MAPK, Jak/Stat, and/or FOXO3. Concurrent Ca2+signaling and/or Ca2+ dysregulation leads to the activation of the calcineurin/NFAT pathway, which further shapes astrocyte reactivity through extensive interactions with other transcription factors and second/third messenger systems. These pathways, in turn, regulate the production of numerous cytokines and chemokines involved in triggering and maintaining glial reactivity.
